The c-MYC/SIRT1 feedback loop (gray) is in place in normal (green) and tumor (orange) cells
The c-MYC oncoprotein, the NAMPT enzyme, the SIRT1-inhibitor DBC1, and the SIRT1 deacetylase form a positive feedback loop. Antje Menssen, et al. Proc Natl Acad Sci U S A. 2012 Jan 24;109(4):E187-E196. PMC3268300, F1

The c-MYC/SIRT1 feedback loop (gray) is in place in normal (green) and tumor (orange) cells. However, in normal cells, c-MYC expression is under stringent control by nutrient and growth factor availability and antimitogenic factors, which may shut off the feedback loop. In tumor and cancer cells, c-MYC expression is often constitutive and/or up-regulated as a result of alterations in the c-MYC gene or mutation of upstream regulators as components of the wnt/APC/β-catenin pathway. Therefore, the feedback loop is permanently on. p53 and X represent SIRT1-substrates with pro-cell death and prosenescence activities, which are subject to inactivation by SIRT1-mediated deacetylation. In the case of p53 this leads to reduced expression of the p53-target genes PUMA and p21, which contributes to enhanced survival and proliferation, respectively. Double colons indicate protein–protein interactions.
